New Insights on the Regulatory Gene Network Disturbed in Central Areolar Choroidal Dystrophy—Beyond Classical Gene Candidates
New Insights on the Regulatory Gene Network Disturbed in Central Areolar Choroidal Dystrophy—Beyond Classical Gene Candidates. João Paulo Kazmierczak de Camargo, et al. Front Genet. 2022;13:886461. PMC9152281, F3

Phototransduction pathway emphasizing the role of proteins mutated in CACD. Light is converted into electric signals inside cone and rod cells. An absorbed photon activates rhodopsin, acting through repeated contacts with transducin molecules, catalyzing its activation to release GDP in exchange for cytoplasmic GTP, which expels its β and γ subunits. The G protein transducin activates the phosphodiesterase (PDE), responsible for hydrolyzing cGMP. Afterwards, guanylate cyclase (GC) synthesizes cGMP, the second messenger in the phototransduction cascade. Reduced levels of cGMP close cyclic nucleotide-gated channels, preventing a further influx of Na+ and Ca2+. Mutations in specific genes (represented as light-blue cylinders near respective proteins in the figure above) could disrupt this pathway and lead to RPE degeneration, a sign of CACD.
